Pathway: malonyl-CoA biosynthesis
Organism: Alkaliphilus oremlandii (strain OhILAs) (Clostridium oremlandii (strain OhILAs))

Class: Lipid metabolism

Sub-pathway: malonyl-CoA from acetyl-CoA
Step 1 of 1: Acetyl-coenzyme A carboxylase carboxyl transferase subunit alpha, gene accA (Clos_0397), UniProt A8MLP2, EC 2.1.3.15
  N(6)-carboxybiotinyl-L-lysyl-[protein] + acetyl-CoA = N(6)-biotinyl-L-lysyl-[protein] + malonyl-CoA [RHEA:54728]
  Location: Cytoplasm
  Evidence for the pathway: by sequence model
Step 1 of 1: Acetyl-coenzyme A carboxylase carboxyl transferase subunit beta, gene accD (Clos_0396), UniProt A8MLP1, EC 2.1.3.15
  N(6)-carboxybiotinyl-L-lysyl-[protein] + acetyl-CoA = N(6)-biotinyl-L-lysyl-[protein] + malonyl-CoA [RHEA:54728]
  Location: Cytoplasm
  Function: Component of the acetyl coenzyme A carboxylase (ACC) complex. Biotin carboxylase (BC) catalyzes the carboxylation of biotin on its carrier protein (BCCP) and then the CO(2) group is transferred by the transcarboxylase to acetyl-CoA to form malonyl-CoA.
  Evidence for the pathway: by sequence model
